RanBP-type and C3HC4-type zinc finger-containing protein 1
KEGG ortholog K10630
Symbol: RBCK1, HOIL1
EC: 2.3.2.31

Pathways
* Necroptosis (map04217)
* NOD-like receptor signaling pathway (map04621)
* Shigellosis (map05131)

Diseases
* Polyglucosan body myopathy (H01744)

Functional classification
* KEGG Orthology (KO) > Brite Hierarchies > Protein families: genetic information processing > Ubiquitin system
* Enzymes > 2. Transferases > 2.3  Acyltransferases > 2.3.2  Aminoacyltransferases > 2.3.2.31  RBR-type E3 ubiquitin transferase
* Ubiquitin system > Ubiquitin ligases (E3) > Single Ring-finger type E3 > RBR proteins
* Ubiquitin system > Ubiquitin ligases (E3) > Multi subunit type E3 > LUBAC complex

Genes in model organisms
* Homo sapiens (human): RBCK1
* Mus musculus (house mouse): Rbck1
* Rattus norvegicus (rat): Rbck1
* Danio rerio (zebrafish): rbck1, shrprbck1r

References
* Zhang M et al. Negative feedback regulation of cellular antiviral signaling by RBCK1-mediated degradation of IRF3. Cell Res 18:1096-104 (2008) doi:10.1038/cr.2008.277
* Yamanaka K et al. Identification of the ubiquitin-protein ligase that recognizes oxidized IRP2. Nat Cell Biol 5:336-40 (2003) doi:10.1038/ncb952
